Pathway: lipopolysaccharide biosynthesis
Organism: Shewanella sediminis (strain HAW-EB3)

Class: Bacterial outer membrane biogenesis

Member: Bifunctional polymyxin resistance protein ArnA, gene arnA (Ssed_0924), UniProt A8FRR2, EC 2.1.2.13, 1.1.1.305
  UDP-alpha-D-glucuronate + NAD(+) = UDP-beta-L-threo-pentopyranos-4-ulose + CO2 + NADH [RHEA:24702]
  UDP-4-amino-4-deoxy-beta-L-arabinose + (6R)-10-formyltetrahydrofolate = UDP-4-deoxy-4-formamido-beta-L-arabinose + (6S)-5,6,7,8-tetrahydrofolate + H(+) [RHEA:24706]
  Evidence for the pathway: by sequence model
Member: UDP-4-amino-4-deoxy-L-arabinose--oxoglutarate aminotransferase, gene arnB (Ssed_0926), UniProt A8FRR4, EC 2.6.1.87
  UDP-4-amino-4-deoxy-beta-L-arabinose + 2-oxoglutarate = UDP-beta-L-threo-pentopyranos-4-ulose + L-glutamate [RHEA:24710]
  Cofactors: pyridoxal 5'-phosphate
  Function: Catalyzes the conversion of UDP-4-keto-arabinose (UDP-Ara4O) to UDP-4-amino-4-deoxy-L-arabinose (UDP-L-Ara4N). The modified arabinose is attached to lipid A and is required for resistance to polymyxin and cationic antimicrobial peptides.
  Evidence for the pathway: by sequence model
Member: Undecaprenyl-phosphate 4-deoxy-4-formamido-L-arabinose transferase, gene arnC (Ssed_0925), UniProt A8FRR3, EC 2.4.2.53
  UDP-4-deoxy-4-formamido-beta-L-arabinose + di-trans,octa-cis-undecaprenyl phosphate = 4-deoxy-4-formamido-alpha-L-arabinopyranosyl di-trans,octa-cis-undecaprenyl phosphate + UDP [RHEA:27722]
  Location: Cell inner membrane; Multi-pass membrane protein
  Function: Catalyzes the transfer of 4-deoxy-4-formamido-L-arabinose from UDP to undecaprenyl phosphate. The modified arabinose is attached to lipid A and is required for resistance to polymyxin and cationic antimicrobial peptides.
  Evidence for the pathway: by sequence model
Member: Probable 4-deoxy-4-formamido-L-arabinose-phosphoundecaprenol deformylase ArnD, gene arnD (Ssed_0923), UniProt A8FRR1, EC 3.5.1.n3
  4-deoxy-4-formamido-alpha-L-arabinopyranosyl di-trans,octa-cis-undecaprenyl phosphate + H2O = 4-amino-4-deoxy-alpha-L-arabinopyranosyl di-trans,octa-cis-undecaprenyl phosphate + formate [RHEA:27734]
  Evidence for the pathway: by sequence model
Member: Probable 4-amino-4-deoxy-L-arabinose-phosphoundecaprenol flippase subunit ArnE, gene arnE (Ssed_0921), UniProt A8FRQ9
  Location: Cell inner membrane; Multi-pass membrane protein
  Function: Translocates 4-amino-4-deoxy-L-arabinose-phosphoundecaprenol (alpha-L-Ara4N-phosphoundecaprenol) from the cytoplasmic to the periplasmic side of the inner membrane.
  Evidence for the pathway: by sequence model
Member: Probable 4-amino-4-deoxy-L-arabinose-phosphoundecaprenol flippase subunit ArnF, gene arnF (Ssed_0920), UniProt A8FRQ8
  Location: Cell inner membrane; Multi-pass membrane protein
  Function: Translocates 4-amino-4-deoxy-L-arabinose-phosphoundecaprenol (alpha-L-Ara4N-phosphoundecaprenol) from the cytoplasmic to the periplasmic side of the inner membrane.
  Evidence for the pathway: by sequence model
Member: 2-dehydro-3-deoxyphosphooctonate aldolase, gene kdsA (Ssed_3450), UniProt A8FYY1, EC 2.5.1.55
  D-arabinose 5-phosphate + phosphoenolpyruvate + H2O = 3-deoxy-alpha-D-manno-2-octulosonate-8-phosphate + phosphate [RHEA:14053]
  Location: Cytoplasm
  Evidence for the pathway: by sequence model
Member: 8-amino-3,8-dideoxy-manno-octulosonate cytidylyltransferase, gene kdsB (Ssed_2424), UniProt A8FW10, EC 2.7.7.90
  8-amino-3,8-dideoxy-alpha-D-manno-octulosonate + CTP = CMP-8-amino-3,8-dideoxy-alpha-D-manno-oct-2-ulosonate + diphosphate [RHEA:49284]
  Location: Cytoplasm
  Evidence for the pathway: by sequence model
